# AR-PIK3R1-SRC complex

Organism: Homo sapiens
Source: CORUM
Cell line: MDA-MB231 cells
Purification: coimmunoprecipitation
Reference: PMID 30872694

Androgens induce the recruitment of androgen receptor (AR) to SRC.

Subunits (3):
- PIK3R1 (phosphoinositide-3-kinase regulatory subunit 1): Phosphatidylinositol 3-kinase regulatory subunit alpha
- SRC (SRC proto-oncogene, non-receptor tyrosine kinase): Proto-oncogene tyrosine-protein kinase Src
- AR (androgen receptor): Androgen receptor

Synonyms: AR-PIK3R1-SRC1 complex
Functions: nucleus; cell migration; cellular response to hormone stimulus
Disease: A specific breast cancer subtype named triple negative BC (TNBC) lacks estrogen and progesterone receptors. Androgens induce invasiveness of TNBC cells through AR-PIK3R1-SRC complex assembly.
Drugs: Using co-immunoprecipitation experiments in MDA-MB231 cells, it was shown that (the non-FDA approved drug) Metribolone (R1881) increases the formation of the AR-PIK3R1-SRC complex (PMID: 30872694). The anti-androgen bicalutamide blocks complex formation. The clinically approved drugs both, dasatinib and bosutinib, are Src/Abl kinase inhibitor drugs and induce anti-inflammatory macrophages by inhibiting the salt-inducible kinases (PMID: 24692691; 25351958). Dasatinib potently inhibits the proliferation of many Triple-negative breast cancer (TNBC) cell lines. Bosutinib reduced the efficacy of Dasatinib in triple-negative breast cancer cell lines (PMID: 24692691).
